quinate degradation I

Organisms with evidence: Acinetobacter baylyi ADP1, Gluconobacter oxydans, Methanococcus maripaludis, Saccharomyces cerevisiae, Arabidopsis thaliana, Amycolatopsis methanolica, Corynebacterium glutamicum R, Escherichia coli str. K-12 substr. MG1655, Bacillus subtilis, Bacillus anthracis, Neurospora crassa
Source: MetaCyc

Steps:
1. L-quinate + a quinone => 3-dehydroquinate + a quinol (EC 1.1.5.8; 1.1.99.25-RXN)
   enzyme: quinate dehydrogenase [Acinetobacter sp. ADP1], encoded by quiA (ACIAD1716); cofactors: pyrroloquinoline quinone; located in membrane
   enzyme: quinate dehydrogenase, gene not recorded
2. 3-dehydroquinate <=> H2O + 3-dehydroshikimate (EC 4.2.1.10; 3-DEHYDROQUINATE-DEHYDRATASE-RXN)
   enzyme: dehydroquinate dehydratase [Gluconobacter oxydans], encoded by GOX0437 (Q5FTS6)
   enzyme: 3-dehydroquinate dehydratase [Methanococcus maripaludis], encoded by aroD (MMP1394)
   enzyme: 3-dehydroquinate dehydratase [Saccharomyces cerevisiae], encoded by ARO1 (YDR127W); located in cytosol
   enzyme: dehydroquinate dehydratase [Acinetobacter sp. ADP1], encoded by quiB (ACIAD1713)
   enzyme: dehydroquinate dehydratase [Arabidopsis thaliana], encoded by AT3G06350 (At3g06350); located in chloroplast, chloroplast stroma
   enzyme: 3-dehydroquinate dehydratase [Amycolatopsis methanolica], encoded by aroQ (P46380)
   enzyme: 3-dehydroquinate dehydratase, gene not recorded (protein AroC)
   enzyme: 3-dehydroquinate dehydratase [Corynebacterium glutamicum], encoded by qsuC (cgR_0494)
   enzyme: 3-dehydroquinate dehydratase [Escherichia coli], encoded by aroD (b1693); inhibited by succinate (competitive), diethylpyrocarbonate, acetate (competitive), sodium tetrahydridoborate, chloride (competitive), 3-dehydroquinate; located in cytosol
   enzyme: 3-dehydroquinate dehydratase [Bacillus subtilis], encoded by aroC
3. 3-dehydroshikimate => protocatechuate + H2O (EC 4.2.1.118; DHSHIKIMATE-DEHYDRO-RXN)
   enzyme: 3-dehydroshikimate dehydratase [Bacillus anthracis], encoded by asbF (BA_1986); cofactors: Mn2+; inhibited by Zn2+
   enzyme: dehydroshikimate dehydratase [Corynebacterium glutamicum], encoded by qsuB (A4QB63)
   enzyme: dehydroshikimate dehydratase [Acinetobacter sp. ADP1], encoded by quiC (ACIAD1714)
   enzyme: dehydroshikimate dehydratase, gene not recorded
   enzyme: 3-dehydroshikimate dehydratase [Neurospora crassa], encoded by qa-4 (NCU06024); cofactors: Mg2+

Genes (13): quiA, GOX0437, aroD, ARO1, quiB, AT3G06350, aroQ, qsuC, aroC, asbF, qsuB, quiC, qa-4

Identifier: QUINATEDEG-PWY
Pathway class: Quinate Degradation
Part of: superpathway of aromatic compound degradation via 3-oxoadipate; superpathway of aromatic compound degradation via 2-hydroxypentadienoate
Expected taxonomic range: Bacteria
